EC 3.1.1.32: phospholipase A1 (BRENDA) (part 4 of 7)
Reaction: phosphatidylcholine + H2O = 2-acylglycerophosphocholine + a carboxylate

IC50:
- 8 mM for diisopropyl fluorophosphate (IC50: 8 mM); Sus scrofa [Miyazawa 2003]

KM:
- kinetic analysis of enzyme activation; Trypanosoma brucei [Richmond 2007]
- 0.0003 mM for phosphatidylglycerol; Escherichia coli [Scandella 1971]
- 0.11 mM for phosphatidylcholine (37°C, pH 8.0); Serratia sp. [Song 2000]
- 0.5 mM for 1-palmitoyl-2-arachidonoylglycerophosphocholine; Mesocricetus auratus [Cao 1987]
- 0.6 mM for diacyl-sn-glycero-3-phosphorylcholine; Rattus norvegicus [Woelk 1973]
- 0.92 mM for diacyl-sn-glycero-3-phosphorylethanolamine; Rattus norvegicus [Woelk 1973]
- 1.19 mM for diacyl-sn-glycero-3-phosphorylserine; Rattus norvegicus [Woelk 1973]
- 1.36 mM for phosphatidylcholine (pH 7.0, 25°C); Thermomyces lanuginosus [Xin 2017]
- 1.5 mM for phosphatidylcholine (native vesicles, pH 5.4, 37°C); Rattus norvegicus [Piret 2005]
- 1.53 mM for triacylglycerol (pH 7.0, 25°C); Thermomyces lanuginosus [Xin 2017]
- 2.38 mM for phosphatidic acid (pH 7.2, 50°C, recombinant enzyme); Streptomyces albidoflavus [Sugimori 2012]
- 4 mM for phosphatidylcholine (delipidated vesicles, pH 5.4, 37°C); Rattus norvegicus [Piret 2005]

kcat:
- 0.057-0.65 s-1 for phosphatidylcholine (37°C, pH 8.0); Serratia sp. [Song 2000]
- 1.1 s-1 for high-density lipoprotein; Homo sapiens [Keller 2008]
- 2270 s-1 for triacylglycerol (pH 7.0, 25°C); Thermomyces lanuginosus [Xin 2017]
- 5158 s-1 for phosphatidylcholine (pH 7.0, 25°C); Thermomyces lanuginosus [Xin 2017]
- 630 s-1 for phosphatidic acid (pH 7.2, 50°C, recombinant enzyme); Streptomyces albidoflavus [Sugimori 2012]

kcat/KM:
- 1488 mM-1 s-1 for triacylglycerol (pH 7.0, 25°C); Thermomyces lanuginosus [Xin 2017]
- 265 mM-1 s-1 for phosphatidic acid (pH 7.2, 50°C, recombinant enzyme); Streptomyces albidoflavus [Sugimori 2012]
- 3780 mM-1 s-1 for phosphatidylcholine (pH 7.0, 25°C); Thermomyces lanuginosus [Xin 2017]

Specific activity:
- enzyme activity is markedly enhanced when the amount of negatively-charged lipids included in the vesicles is increased from 10 to around 30% of total phospholipids and the intensity of this effect depends on the nature of the acidic lipids used, ganglioside GM1 Rattus norvegicus [Piret 2005]
- lipid-specfic in vivo activity, overview; Fusarium oxysporum, Thermomyces lanuginosus [Kim 2007]
- 0.168 µmol/min/mg; Rattus norvegicus [Hostetler 1982]
- 0.22 µmol/min/mg; Katsuwonus pelamis [Hirano 2000]
- 0.25 µmol/min/mg; Rattus norvegicus [Hostetler 1991]
- 0.35 µmol/min/mg; Trypanosoma cruzi [Wainszelbaum 2001]
- 0.42 µmol/min/mg; Sus scrofa [Miyazawa 2003]
- 1.155 µmol/min/mg; Mesocricetus auratus [Cao 1987]
- 1.8 µmol/min/mg; Bos taurus [Pete 1994]
- 1192 µmol/min/mg (pH 8.0, 37°C); Sus scrofa [Aloulou 2014]
- 1220 µmol/min/mg (pH 6.0, 60°C); Trichoderma atroviride [Beig-Mohammadi 2018]
- 1463 µmol/min/mg (substrate triolein, pH 7.0, 25°C); Thermomyces lanuginosus [Xin 2017]
- 155 µmol/min/mg (delipidated vesicles, pH 5.4, 37°C); Rattus norvegicus [Piret 2005]
- 2.95 µmol/min/mg; Bos taurus [Higgs 1996]
- 20.6 µmol/min/mg (enzyme from plasmalemma); Rattus norvegicus [Waite 1981]
- 202.3 µmol/min/mg (recombinant enzyme, after 8.5fold purification, at pH 9.0 and 35°C); Serratia sp. xJF1 [Fu 2008]
- 2898 µmol/min/mg (purified enzyme); Polybia paulista [Santos 2007]
- 3-8 µmol/min/mg (recombinant enzyme); Trypanosoma brucei [Richmond 2007]
- 3092 µmol/min/mg (substrate trioctanoin, pH 7.0, 25°C); Thermomyces lanuginosus [Xin 2017]
- 4403 µmol/min/mg (substrate soy bean phosphatidylcholine, pH 7.0, 25°C); Thermomyces lanuginosus [Xin 2017]
- 477 µmol/min/mg (substrate tributyrin, pH 7.0, 25°C); Thermomyces lanuginosus [Xin 2017]
- 588-2873 µmol/min/mg (pH 7.2, 50°C, purified recombinant enzyme); Streptomyces albidoflavus [Sugimori 2012]
- 6.383 µmol/min/mg (lysosomal enzyme); Rattus norvegicus [Waite 1981]
- 8.72 µmol/min/mg; Manduca sexta [Nieder 1983]
- 80.2 µmol/min/mg (native vesicles, pH 5.4, 37°C); Rattus norvegicus [Piret 2005]
- 84 µmol/min/mg (substrate hexadecanoylthioethane-1-phosphocholine); Escherichia coli [Kingma 2002]

Function:
- residue Ser11 is essential for the catalytic function of the enzyme, the active site may include residues Ser216 and His218; Streptomyces albidoflavus [Sugimori 2012]
- the enzyme's active site is composed of a Ser-His dyad (Ser11 and His218), whereby stabilization of the imidazole is provided by the main-chain carbonyl oxygen of Ser216, a common variation of the catalytic triad in many serine hydrolases, where this carbonyl maintains the orientation of the active site histidine residue. The hydrophobic pocket and cleft for lipid binding are adjacent to the active site, and are approximately 13-15 A deep and 14-16 A long; Streptomyces albidoflavus [Murayama 2013]
- evolution (evolutionary relationship and phylogenetics of isozymes Ves a 1.01-1.04, overview); Vespa affinis [Sukprasert 2013]
- evolution (mechanisms of activation of the ExoU family of PLAs may be evolutionarily conserved); Rickettsia prowazekii [Housley 2011]
- evolution (the enzyme is a member of the pancreatic lipase family); Sus scrofa [Aloulou 2014]
- malfunction (Because orientation of seam cell division is randomized relative to the A-P axis in ipla-1 mutants, ipla-1 mutants exhibit aberrant orientation of seam cell divisions. Acl-8 acl-9 acl-10 triple mutations also cause misorientation of seam cell divisions similar to that observed in ipla-1 mutants); Caenorhabditis elegans [Imae 2010]
- malfunction (in enzyme mutants, in the absence of transport to the Golgi, rhodopsin 1 is aberrantly glycosylated and is mislocalized. These defects lead to decreased levels of the protein and decreased sensitivity of the photoreceptors to light. Several GPCRs, including other rhodopsins and Bride of sevenless, are similarly affected, phenotypes, overview); Drosophila melanogaster [Kunduri 2014]
- malfunction (knockdown of intracellular PLA1gamma expression by RNAi does not affect the anterograde transport of ts045 vesicular stomatitis virus protein (VSVGts045) but dramatically delays two types of Golgi-to-endoplasmic reticulum retrograde membrane transport, i.e., transfer of the Golgi membrane into the endoplasmic reticulum in the presence of brefeldin A and delivery of cholera toxin B subunit from the Golgi complex to the endoplasmic reticulum. Knockdown of intracellular PLA1gamma does not impair coat protein complex I- and Rab6-dependent retrograde transports represented by ERGIC-53 recycling and endoplasmic reticulum delivery of Shiga toxin, respectively); Homo sapiens [Morikawa 2009]
- malfunction (phosphatidic acid-preferring phospholipase A1 depletion causes mitochondrial elongation, leading to a loss of motility); Homo sapiens [Baba 2014]
- malfunction (phosphatidic acid-preferring phospholipase A1 depletion causes mitochondrial elongation. Enzyme knock-out mice have a defect in sperm formation, spermatozoa from PA-PLA1-/- mice possess an annulus that is not attached to the mitochondrial sheath, whereas that in control mice is attached. In enzyme-deficient sperm, the mitochondrial structure is disorganized, and an abnormal gap structure exists between the middle and principal pieces.A flagellum is bent at that position, leading to a loss of motility); Mus musculus [Baba 2014]
- metabolism (intracellular phospholipase A1 and acyltransferase are involved in Caenorhabditis elegans stem cell divisions); Caenorhabditis elegans [Imae 2010]
- physiological function (H-Rev107 functions principally as a Ca2+-independent PLA1/2 with a higher PLA1 activity. Transient expression of H-Rev107 in COS-7 cells does not appear to influence cell proliferation); Mus musculus, Homo sapiens, Rattus norvegicus [Uyama 2009]
- physiological function (PLA1 is the major allergen for humans in the wasp venom); Vespula vulgaris [Borodina 2011]
- physiological function (by lowering the phosphatidylethanolamine content of the cell envelope, BveA increases the resistance of Brucella melitensis to polymyxin B. BveA is required for survival and replication of Brucella melitensis in macrophages and for persistent infection in mice); Brucella melitensis bv. 1 [Kerrinnes 2015]
- physiological function (classical pancreatic lipase may fulfill in some cases additional biological functions as a phospholipase A1, PLA1, enzyme, compensating pancreatic lipase-related protein 2, PLRP2, deficiency in the digestive tract); Sus scrofa [Aloulou 2014]
- physiological function (deletion of phospholipase DDL1 leads to respiratory growth defects. Introduction of COQ8, COQ9, or COQ5, which are involved in coenzyme Q synthesis, using a multicopy vector suppresses the respiratory growth defect of the DDL1 deletion mutant); Saccharomyces cerevisiae [Morisada 2018]
- physiological function (intracellular phospholipase A1 and acyltransferase, which are involved in Caenorhabditis elegans stem cell divisions, determine the sn-1 fatty acyl chain of phosphatidylinositol); Caenorhabditis elegans [Imae 2010]
- physiological function (is capable for activation of human basophils, relevance of Ves v 1 in hymenoptera venom allergy); Vespula vulgaris [Seismann 2010]
- physiological function (lysophospholipase activity in live Tryypanosoma cruzi parasites contributes to self protection against toxic compounds generated by phospholipase A1 activity); Trypanosoma cruzi [Belaunzaran 2013]
- physiological function (mediates a specific retrograde membrane transport pathway between the endoplasmic reticulum and the Golgi complex); Homo sapiens [Morikawa 2009]
- physiological function (simultaneous purification of plasmalogens and sphingomyelin with PLA1 in human erythrocytes. Relative concentration of the plasmalogens after treatment with PLA1 is 92% of phospholipids in the supernatant fraction, and that of sphingomyelin is 97.7% in the precipitate fraction); Aspergillus oryzae [Mawatari 2009]
- physiological function (the C-terminal region regulates the binding of PLA1 to phosphatidylcholine. The alpha9 helix of C-terminal region in PLA1 may not only control the opening of lid but also serve as a membrane anchor that assists in binding to phosphatidylcholine); Thermomyces lanuginosus [Xin 2017]
- physiological function (the T4SS-translocated effector protein VipD exhibits phospholipase A1 activity that is activated only upon binding to endosomal Rab5 or Rab22, VipD protects Legionella pneumophila from endosomal fusion, that way, the pathogen Legionella pneumophila bypasses the microbicidal endosomal compartment of mammalian macrophages. By catalyzing phosphatidylinositol 3-phosphate depletion in a Rab5-dependent manner, VipD alters the protein composition of endosomes thereby blocking fusion with Legionella-containing vacuoles, implicated molecular mechanism, overview. The enzyme VipD alters the endosomal protein and lipid composition); Legionella pneumophila [Gaspar 2014]
- physiological function (the cytosolic enzyme is necessary for transit of selective transmembrane receptor cargo by the COPII coat for anterograde trafficking in Drosophila melanogaster. The enzme interacts with the coat protein II (COPII), the COPII coated vesicular system transports newly synthesized secretory and membrane proteins from the endoplasmic reticulum to the Golgi complex. The enzyme is required for the transport of rhodopsin 1, an N-glycosylated G protein-coupled receptor, from the endoplasmic reticulum to the Golgi complex, but the active site of PAPLA1 is not necessary for Rh1 maturation. The enzyme acts downstream of the rhodopsin 1 chaperone NinaA and upstream of the Golgi-resident protein dMPPE); Drosophila melanogaster [Kunduri 2014]
- physiological function (the phosphatidic acid-preferring phospholipase A1 regulates mitochondrial dynamics); Mus musculus [Baba 2014]
- physiological function (the phosphatidic acid-preferring phospholipase A1 regulates mitochondrial dynamics. When ectopically expressed in HeLa cells, it induces mitochondrial fragmentation, whereas its depletion causes mitochondrial elongation. The effects of the enzyme on mitochondrial morphology appear to counteract those of MitoPLD, a mitochondrion-localized phospholipase D that produces phosphatidic acid from cardiolipin); Homo sapiens [Baba 2014]
- physiological function (the phospholipase A1 activity of lysophospholipase A-I links platelet activation to LPA production during blood coagulation); Homo sapiens [Bolen 2011]

Expression:
- down-regulated (expression of intracellular PLA1gamma is suppressed by transfecting cells with siRNA against intracellular PLA1gamma. Expression of intracellular PLA1gamma protein is decreased to less than 10% that of control siRNA-treated cells); Homo sapiens [Morikawa 2009]
- up-regulated (0.5% of olive oil is the best inducer for PLA1 production); Bacillus inaquosorum [Kaur 2017]
- up-regulated (increased levels of PLA1 expression in the infective amastigotes and trypomastigotes compared to the non-infective epimastigotes of lethal RA strain); Trypanosoma cruzi [Belaunzaran 2013]

Localisation:
- immunohistochemic analysis of subcellular localization; Trypanosoma cruzi [Belaunzaran 2013]
- particulate subcellular fraction P30, hemolytic activity correlates with phospholipase activity; Trichomonas vaginalis [Vargas-Villarreal 2005]
- subcellular localization, overview; Giardia intestinalis [Vargas-Villarreal 2007]
- the activity in a growing bacterial culture increases from the end of the lag phase to the late exponential phase of the growth; Prevotella melaninogenica [Bulkacz 1981]
- the enzyme possesses a 33-residue N-terminal signal secretion sequence; Streptomyces albidoflavus [Sugimori 2012]
- chloroplast; Arabidopsis thaliana [Ishiguro 2001]
- cytosol; Rattus norvegicus, Mesocricetus auratus, Bos taurus, Homo sapiens, Mus musculus, Drosophila melanogaster [Nalbone 1986, Ueda 1993a, Cao 1987, Lin 2000, Morikawa 2009, Uyama 2009, Kunduri 2014]
- cytosol (predominantly); Homo sapiens [Nakajima 2002]
- extracellular; Tetrahymena pyriformis, Tetrahymena thermophila, Serratia sp., Drosophila melanogaster, Bombyx mori, Dolichovespula maculata, Polybia paulista, Vespa affinis [Arai 1986, Guberman 1999, Song 1999, Aoki 2007, Santos 2007, Sukprasert 2013]
- extracellular (isozyme PLA1S); Cavia porcellus, Mus musculus, Homo sapiens, Rattus norvegicus [Aoki 2007]
- extracellular (secretion by the infective stages, secretion in enhanced by formation of metacyclic forms); Trypanosoma cruzi [Belaunzaran 2007]
- extracellular (the enzyme is secreted by the cells of the blood-brain barrier); Homo sapiens [Chen 2007]
- extracellular (venom); Vespula vulgaris [Borodina 2011]
- Golgi complex (cis-Golgi and endoplasmic reticulum-Golgi intermediate compartment (ERGIC). Endogenous intracellular PLA1gamma does not appear to be localized to the ERGIC at 37°C. At 15°C, intracellular PLA1gamma shows marked colocalization with ERGIC-53); Homo sapiens [Morikawa 2009]
- integral to membrane; Escherichia coli [Kingma 2002]
- intracellular; Giardia intestinalis, Caenorhabditis elegans, Mus musculus, Homo sapiens [Vargas-Villarreal 2007, Imae 2010, Baba 2014]
- lysosome; Rattus norvegicus, Tetrahymena pyriformis, Trypanosoma cruzi [Hostetler 1986, Arai 1986, Waite 1981, Hostetler 1991, Wainszelbaum 2001, Nassogne 2004]
- lysosome (whole-soluble lysosomal fraction); Rattus norvegicus [Piret 2005]
- membrane; Sus scrofa, Homo sapiens [Miyazawa 2003, Hiramatsu 2003, Foell 2008]
- membrane (associated); Gallus gallus [Hesse 2012]
- membrane (associated, phosphatidic acid-specific isozymes mPA-PLA1alpha and mPA-PLA1beta); Cavia porcellus, Homo sapiens, Rattus norvegicus [Aoki 2007]
- membrane (associated, phosphatidic acid-specific isozymes mPA-PLA1alpha or lipase H, and mPA-PLA1beta or lacrimal lipase); Mus musculus [Aoki 2007]
- membrane (bound, mainly); Trypanosoma cruzi [Belaunzaran 2007]
- membrane (the enzyme is a membrane-bound/secreted enzyme in the infective stages of Trypanosoma cruzi); Trypanosoma cruzi [Belaunzaran 2013]
- microsome; Rattus norvegicus, Cavia porcellus, Homo sapiens [Woelk 1974, Woelk 1973, Badiani 1995, Badiani 1992, Nakajima 2002]
- microsome (associated with microsomal membrane); Arabidopsis thaliana [Noiriel 2004]
- mitochondrion; Mus musculus, Homo sapiens [Baba 2014]
- mitochondrion (mitochondrial matrix); Saccharomyces cerevisiae [Urafuji 2016]
- outer membrane; Escherichia coli [Kingma 2002, Snijder 2001]
- periplasm; Brucella melitensis bv. 1 [Kerrinnes 2015]
- plasma membrane; Ureaplasma urealyticum [deSilva 1999]
- plasma membrane (bound to); Escherichia coli [Scandella 1971]
- plasma membrane (tightly bound); Mycolicibacterium phlei [Nishijima 1974]
- plasmalemma; Rattus norvegicus [Waite 1981]
- protoplast; Bacillus subtilis [Krag 1975]
- synaptosome; Rattus norvegicus [Woelk 1974]

References:
[Hostetler 1986] Hostetler, K.Y.; Gardner, M.F.; Giordano, J.R. Purification of lysosomal phospholipase A and demonstration of proteins that inhibit phospholipase A in a lysosomal fraction from rat kidney cortex (1986), Biochemistry, 25, 6456-6461.
[Nalbone 1986] Nalbone, G.; Hostetler, K.Y.; Leonardi, J.; Trotz, M.; Lafont, H. Partial characterization of rat heart cytosolic phospholipase A1 and demonstration of essential sulfhydryl groups (1986), Biochim. Biophys. Acta, 877, 88-95.
[Arai 1986] Arai, H.; Inoue, K.; Nishikawa, K.; Banno, Y.; Nozawa, Y.; Nojima, S. Properties of acid phospholipases in lysosome and extracellular medium of Tetrahymena pyriformis (1986), J. Biochem., 99, 125-133.
[Nieder 1983] Nieder, M.; Law, J.H. A phospholipase A1 from the hemolymph of the tobacco hornworm, Manduca sexta (1983), J. Biol. Chem., 258, 4304-4310.
[Hostetler 1982] Hostetler, K.Y.; Yazaki, P.J.; van den Bosch, H. Purification of lysosomal phospholipase A. Evidence for multiple isoenzymes in rat liver (1982), J. Biol. Chem., 257, 13367-13373.
[Ueda 1993a] Ueda, H.; Kabayshi, T.; Kishimoto, M.; Tsutsumi, T.; Okuyama, H. A possible pathway of phosphoinositide metabolism through EDTA-insensitive phospholipase A1 followed by lysophosphoinositide-specific phospholipase C in rat brain (1993), J. Neurochem., 61, 1874-1881.
[Waite 1981] Waite, M.; Rao, R.H.; Griffin, H.; Franson, R.; Miller, C.; Sisson, P.; Frye, J. Phospholipases A1 from lysosomes and plasma membranes of rat liver (1981), Methods Enzymol., 71, 674-689.
[Bulkacz 1981] Bulkacz, J.; Erbland, J.F.; MacGregor, J. Phospholipase A activity in supernatants from cultures of Bacteroides melaninogenicus (1981), Biochim. Biophys. Acta, 664, 148-155.
[Krag 1975] Krag, S.S.; Lennarz, W.J. Purification and characterization of an inhibitor of phospholipase A1 in Bacillus subtilis (1975), J. Biol. Chem., 250, 2813-2822.
[Woelk 1974] Woelk, H.; Peiler-Ichikawa, K.; Binaglia, L.; Goracci, G.; Porcellati, G. Distribution and properties of phospholipases A1 and A2 in synaptosomes and subsynaptosomal fractions of rat brain (1974), Hoppe-Seyler's Z. Physiol. Chem., 355, 1535-1542.
[Nishijima 1974] Nishijima, M.; Akamatsu, Y.; Nojima, S. Purification and properties of a membrane-bound phospholipase A1 from Mycobacterium phlei (1974), J. Biol. Chem., 249, 5658-5667.
[Woelk 1973] Woelk, H.; Porcellati, G. Subcellular distribution and kinetic properties of rat brain phospholipases A1 and A2 (1973), Hoppe-Seyler's Z. Physiol. Chem., 354, 90-100.
[Scandella 1971] Scandella, C.J.; Kornberg, A. A membrane-bound phospholipase A1 purified from Escherichia coli (1971), Biochemistry, 10, 4447-4456.
[Badiani 1995] Badiani, K.; Arthur, G. Evidence for receptor and G-protein regulation of a phosphatidylethanolamine-hydrolysing phospholipase A1 in guinea-pig heart microsomes: stimulation of phospholipase A1 activity by DL-isoprenaline and guanine nucleotides (1995), Biochem. J., 312, 805-809.
[Badiani 1992] Badiani, K.; Lu, X.; Arthur, G. Evidence for the regulation of guinea-pig heart microsomal phosphatidylcholine-hydrolysing phospholipase A1 by guanosine 5'-[gamma-thio]triphosphate (1992), Biochem. J., 288, 965-968.
[Hostetler 1991] Hostetler, K.Y.; Gardner, M.F. Purification of rat kidney lysosomal phospholipase A1 (1991), Methods Enzymol., 197, 325-330.
[deSilva 1999] deSilva, N.S.; Quinn, P.A. Characterization of phospholipase A1, A2, C activity in Ureaplasma urealyticum membranes (1999), Mol. Cell. Biochem., 201, 159-167.
[Higgs 1996] Higgs, H.N.; Glomset, J.A. Purification and properties of a phosphatidic acid-preferring phospholipase A1 from bovine testis (1996), J. Biol. Chem., 271, 10874-10883.
[Guberman 1999] Guberman, A.; Hartmann, M.; Tiedtke, A.; Florin-Christensen, J.; Florin-Christensien, M. A method for the preparation of Tetrahymena thermophila phospholipase A1 suitable for large-scale production (1999), J. Appl. Microbiol., 86, 226-230.
[Song 1999] Song, J.K.; Kim, M.K.; Rhee, J.S. Cloning and expression of the gene encoding phospholipase A1 from Serratia sp. MK1 in Escherichia coli (1999), J. Biotechnol., 72, 103-114.
[Pete 1994] Pete, M.J.; Ross, A.H.; Exton, J.H. Purification and properties of phospholipase A1 from bovine brain (1994), J. Biol. Chem., 269, 19494-19500.
[Cao 1987] Cao, Y.Z.; Tam, S.W.; Arthur, G.; Chen, H.; Choy, P.C. The purification and characterization of a phospholipase A in hamster heart cytosol for the hydrolysis of phosphatidylcholine (1987), J. Biol. Chem., 262, 16927-16935.
[Song 2000] Song, J.K.; Rhee, J.S. Simultaneous enhancement of thermostability and catalytic activity of phospholipase A1 by evolutionary molecular engineering (2000), Appl. Environ. Microbiol., 66, 890-894.
[Wainszelbaum 2001] Wainszelbaum, M.; Isola, E.; Wilkowsky, S.; Cannata, J.J.B.; Florin-Christensen, J.; Florin-Christensen, M. Lysosomal phospholipase A1 in Trypanosoma cruzi: an enzyme with a possible role in the pathogenesis of Chagas' disease (2001), Biochem. J., 355, 765-770.
[Lin 2000] Lin, Q.; Higgs, H.N.; Glomset, J.A. Membrane lipids have multiple effects on interfacial catalysis by a phosphatidic acid-preferring phospholipase A1 from bovine testis (2000), Biochemistry, 39, 9335-9344.
[Hirano 2000] Hirano, K.; Okada, E.; Tanaka, T.; Satouchi, K. Purification and regiospecificity of multiple enzyme activities of phospholipase A1 from bonito muscle (2000), Biochim. Biophys. Acta, 1483, 325-333.
[Kingma 2002] Kingma, R.L.; Snijder, H.J.; Dijkstra, B.W.; Dekker, N.; Egmond, M.R. Functional importance of calcium binding sites in outer membrane phospholipase A (2002), Biochim. Biophys. Acta, 1561, 230-237.
[Miyazawa 2003] Miyazawa, D.; Ikemoto, A.; Fujii, Y.; Okuyama, H. Partial purification and characterization of phosphatidic acid-specific phospholipase A1 in porcine platelet membranes (2003), Biochim. Biophys. Acta, 1631, 17-25.
[Nakajima 2002] Nakajima, K.; Sonoda, H.; Mizoguchi, T.; Aoki, J.; Arai, H.; Nagahama, M.; Tagaya, M.; Tani, K. A novel phospholipase A1 with sequence homology to a mammalian Sec23p-interacting protein, p125 (2002), J. Biol. Chem., 277, 11329-11335.
[Hiramatsu 2003] Hiramatsu, T.; Sonoda, H.; Takanezawa, Y.; Morikawa, R.; Ishida, M.; Kasahara, K.; Sanai, Y.; Taguchi, R.; Aoki, J.; Arai, H. Biochemical and molecular characterization of two phosphatidic acid-selective phospholipase A1s, mPA-PLA1alpha and mPA-PLA1beta (2003), J. Biol. Chem., 278, 49438-49447.
[Ishiguro 2001] Ishiguro, S.; Kawai-Oda, A.; Ueda, J.; Nishida, I.; Okada, K. The DEFECTIVE IN ANTHER DEHISCIENCE gene encodes a novel phospholipase A1 catalyzing the initial step of jasmonic acid biosynthesis, which synchronizes pollen maturation, anther dehiscence, and flower opening in Arabidopsis (2001), Plant Cell, 13, 2191-2209.
[Snijder 2001] Snijder, H.J.; Van Eerde, J.H.; Kingma, R.L.; Kalk, K.H.; Dekker, N.; Egmond, M.R.; Dijkstra, B.W. Structural investigations of the active-site mutant Asn156Ala of outer membrane phospholipase A: Function of the Asn-His interaction in the catalytic triad (2001), Protein Sci., 10, 1962-1969.
[Piret 2005] Piret, J.; Schanck, A.; Delfosse, S.; Van Bambeke, F.; Kishore, B.K.; Tulkens, P.M.; Mingeot-Leclercq, M.P. Modulation of the in vitro activity of lysosomal phospholipase A1 by membrane lipids (2005), Chem. Phys. Lipids, 133, 1-15.
[Noiriel 2004] Noiriel, A.; Benveniste, P.; Banas, A.; Stymne, S.; Bouvier-Nave, P. Expression in yeast of a novel phospholipase A1 cDNA from Arabidopsis thaliana (2004), Eur. J. Biochem., 271, 3752-3764.
[Vargas-Villarreal 2005] Vargas-Villarreal, J.; Mata-Cardenas, B.D.; Palacios-Corona, R.; Gonzalez-Salazar, F.; Cortes-Gutierrez, E.I.; Martinez-Rodriguez, H.G.; Said-Fernandez, S. Trichomonas vaginalis: identification of soluble and membrane-associated phospholipase A1 and A2 activities with direct and indirect hemolytic effects (2005), J. Parasitol., 91, 5-11.
[Nassogne 2004] Nassogne, M.C.; Lizarraga, C.; N'Kuli, F.; Van Bambeke, F.; Van Binst, R.; Wallemacq, P.; Tulkens, P.M.; Mingeot-Leclercq, M.P.; Levade, T.; Courtoy, P.J. Cocaine induces a mixed lysosomal lipidosis in cultured fibroblasts, by inactivation of acid sphingomyelinase and inhibition of phospholipase A1 (2004), Toxicol. Appl. Pharmacol., 194, 101-110.
[Richmond 2007] Richmond, G.S.; Smith, T.K. The role and characterization of phospholipase A1 in mediating lysophosphatidylcholine synthesis in Trypanosoma brucei (2007), Biochem. J., 405, 319-329.
[Chen 2007] Chen, S.; Subbaiah, P.V. Phospholipid and fatty acid specificity of endothelial lipase: Potential role of the enzyme in the delivery of docosahexaenoic acid (DHA) to tissues (2007), Biochim. Biophys. Acta, 1771, 1319-1328.
[Aoki 2007] Aoki, J.; Inoue, A.; Makide, K.; Saiki, N.; Arai, H. Structure and function of extracellular phospholipase A1 belonging to the pancreatic lipase gene family (2007), Biochimie, 89, 197-204.
[Kim 2007] Kim, I.; Garcia, H.S.; Hill, C.G. Phospholipase A1-catalyzed synthesis of phospholipids enriched in n-3 polyunsaturated fatty acid residues (2007), Enzyme Microb. Technol., 40, 1130-1135.
[Vargas-Villarreal 2007] Vargas-Villarreal, J.; Escobedo-Guajardo, B.L.; Mata-Cardenas, B.D.; Palacios-Corona, R.; Cortes-Gutierrez, E.; Morales-Vallarta, M.; Sampayo-Reyes, A.; Said-Fernandez, S. Activity of intracellular phospholipase A1 and A2 in Giardia lamblia (2007), J. Parasitol., 93, 979-984.
[Belaunzaran 2007] Belaunzaran, M.L.; Wainszelbaum, M.J.; Lammel, E.M.; Gimenez, G.; Aloise, M.M.; Florin-Christensen, J.; Isola, E.L. Phospholipase A1 from Trypanosoma cruzi infective stages generates lipid messengers that activate host cell protein kinase C (2007), Parasitology, 134, 491-502.
[Santos 2007] Santos, L.D.; Santos, K.S.; de Souza, B.M.; Arcuri, H.A.; Cunha-Neto, E.; Castro, F.M.; Kalil, J.E.; Palma, M.S. Purification, sequencing and structural characterization of the phospholipase A1 from the venom of the social wasp Polybia paulista (Hymenoptera, Vespidae) (2007), Toxicon, 50, 923-937.
[Fu 2008] Fu, J.; Huang, H.; Meng, K.; Yuan, T.; Yao, B.; Shi, Y.; Ouyang, P. A novel cold-adapted phospholipase A1 from Serratia sp. xjF1: Gene cloning, expression and characterization (2008), Enzyme Microb. Technol., 42, 187-194.
[Keller 2008] Keller, P.M.; Rust, T.; Murphy, D.J.; Matico, R.; Trill, J.J.; Krawiec, J.A.; Jurewicz, A.; Jaye, M.; Harpel, M.; Thrall, S.; Schwartz, B. A high-throughput screen for endothelial lipase using HDL as substrate (2008), J. Biomol. Screen., 13, 468-475.
[Foell 2008] Foell, J.L.; Hesse, M.; Volkmer, I.; Schmiedel, B.J.; Neumann, I.; Staege, M.S. Membrane-associated phospholipase A1 beta (LIPI) is an ewing tumour-associated cancer/testis antigen (2008), Pediatr. Blood Cancer, 51, 228-234.
[Mawatari 2009] Mawatari, S.; Yunoki, K.; Sugiyama, M.; Fujino, T. Simultaneous preparation of purified plasmalogens and sphingomyelin in human erythrocytes with phospholipase A1 from Aspergillus orizae (2009), Biosci. Biotechnol. Biochem., 73, 2621-2625.
[Seismann 2010] Seismann, H.; Blank, S.; Cifuentes, L.; Braren, I.; Bredehorst, R.; Grunwald, T.; Ollert, M.; Spillner, E. Recombinant phospholipase A1 (Ves v 1) from yellow jacket venom for improved diagnosis of hymenoptera venom hypersensitivity (2010), Clin. Mol. Allergy, 8, 7-7.
[Morikawa 2009] Morikawa, R.K.; Aoki, J.; Kano, F.; Murata, M.; Yamamoto, A.; Tsujimoto, M.; Arai, H. Intracellular phospholipase A1gamma (iPLA1gamma) is a novel factor involved in coat protein complex I- and Rab6-independent retrograde transport between the endoplasmic reticulum and the Golgi complex (2009), J. Biol. Chem., 284, 26620-26630.
[Uyama 2009] Uyama, T.; Morishita, J.; Jin, X.H.; Okamoto, Y.; Tsuboi, K.; Ueda, N. The tumor suppressor gene H-Rev107 functions as a novel Ca2+-independent cytosolic phospholipase A1/2 of the thiol hydrolase type (2009), J. Lipid Res., 50, 685-693.
[Housley 2011] Housley, N.A.; Winkler, H.H.; Audia, J.P. The Rickettsia prowazekii ExoU homologue possesses phospholipase A1 (PLA1), PLA2, and Lyso-PLA2 activities and can function in the absence of any eukaryotic cofactors in vitro (2011), J. Bacteriol., 193, 4634-4642.
[Bolen 2011] Bolen, A.L.; Naren, A.P.; Yarlagadda, S.; Beranova-Giorgianni, S.; Chen, L.; Norman, D.; Baker, D.L.; Rowland, M.M.; Best, M.D.; Sano, T.; Tsukahara, T.; Liliom, K.; Igarashi, Y.; Tigyi, G. The phospholipase A1 activity of lysophospholipase A-I links platelet activation to LPA production during blood coagulation (2011), J. Lipid Res., 52, 958-970.
[Imae 2010] Imae, R.; Inoue, T.; Kimura, M.; Kanamori, T.; Tomioka, N.H.; Kage-Nakadai, E.; Mitani, S.; Arai, H. Intracellular phospholipase A1 and acyltransferase, which are involved in Caenorhabditis elegans stem cell divisions, determine the sn-1 fatty acyl chain of phosphatidylinositol (2010), Mol. Biol. Cell, 21, 3114-3124.
[Hesse 2012] Hesse, M.; Willscher, E.; Schmiedel, B.J.; Posch, S.; Golbik, R.P.; Staege, M.S. Sequence and expression of the chicken membrane-associated phospholipases A1 alpha (LIPH) and beta (LIPI) (2012), Mol. Biol. Rep., 39, 761-769.
[Borodina 2011] Borodina, I.; Jensen, B.M.; Wagner, T.; Hachem, M.A.; S?ndergaard, I.; Poulsen, L.K. Expression of enzymatically inactive wasp venom phospholipase A1 in Pichia pastoris (2011), PLoS ONE, 6, e21267.
[Aloulou 2014] Aloulou, A.; Frikha, F.; Noiriel, A.; Bou Ali, M.; Abousalham, A. Kinetic and structural characterization of triacylglycerol lipases possessing phospholipase A1 activity (2014), Biochim. Biophys. Acta, 1841, 581-587.
[Sugimori 2012] Sugimori, D.; Kano, K.; Matsumoto, Y. Purification, characterization, molecular cloning and extracellular production of a phospholipase A1 from Streptomyces albidoflavus NA297 (2012), FEBS open bio, 2, 318-327.
[Baba 2014] Baba, T.; Kashiwagi, Y.; Arimitsu, N.; Kogure, T.; Edo, A.; Maruyama, T.; Nakao, K.; Nakanishi, H.; Kinoshita, M.; Frohman, M.A.; Yamamoto, A.; Tani, K. Phosphatidic acid (PA)-preferring phospholipase A1 regulates mitochondrial dynamics (2014), J. Biol. Chem., 289, 11497-11511.
[Kunduri 2014] Kunduri, G.; Yuan, C.; Parthibane, V.; Nyswaner, K.; Kanwar, R.; Nagashima, K.; Britt, S.; Mehta, N.; Kotu, V.; Porterfield, M.; Tiemeyer, M.; Dolph, P.; Acharya, U.; Acharya, J. Phosphatidic acid phospholipase A1 mediates ER-Golgi transit of a family of G protein-coupled receptors (2014), J. Cell Biol., 206, 79-96.
[Murayama 2013] Murayama, K.; Kano, K.; Matsumoto, Y.; Sugimori, D. Crystal structure of phospholipase A1 from Streptomyces albidoflavus NA297 (2013), J. Struct. Biol., 182, 192-196.
[Belaunzaran 2013] Belaunzaran, M.L.; Wilkowsky, S.E.; Lammel, E.M.; Gimenez, G.; Bott, E.; Barbieri, M.A.; de Isola, E.L. Phospholipase A1: a novel virulence factor in Trypanosoma cruzi (2013), Mol. Biochem. Parasitol., 187, 77-86.
[Gaspar 2014] Gaspar, A.H.; Machner, M.P. VipD is a Rab5-activated phospholipase A1 that protects Legionella pneumophila from endosomal fusion (2014), Proc. Natl. Acad. Sci. USA, 111, 4560-4565.
[Sukprasert 2013] Sukprasert, S.; Rungsa, P.; Uawonggul, N.; Incamnoi, P.; Thammasirirak, S.; Daduang, J.; Daduang, S. Purification and structural characterisation of phospholipase A1 (Vespapase, Ves a 1) from Thai banded tiger wasp (Vespa affinis) venom (2013), Toxicon, 61, 151-164.
[Kerrinnes 2015] Kerrinnes, T.; Young, B.M.; Leon, C.; Roux, C.M.; Tran, L.; Atluri, V.L.; Winter, M.G.; Tsolis, R.M. Phospholipase A1 modulates the cell envelope phospholipid content of Brucella melitensis, contributing to polymyxin resistance and pathogenicity (2015), Antimicrob. Agents Chemother., 59, 6717-6724 .
[Beig-Mohammadi 2018] Beig-Mohammadi, Z.; Hamidi-Esfahani, Z.; Sahari, M.; Khosravi-Darani, K. Purification and characterization of extracellular phospholipase A1 from Trichoderma atroviride sp. ZB-ZH292 (2018), Biocatal. Agricult. Biotechnol., 13, 176-181 .
[Urafuji 2016] Urafuji, K.; Arioka, M. Yor022c protein is a phospholipase A1 that localizes to themitochondrial matrix (2016), Biochem. Biophys. Res. Commun., 480, 302-308 .
[Morisada 2018] Morisada, S.; Nishida, I.; Kawamukai, M.; Horiuchi, H.; Fukuda, R. Suppression of respiratory growth defect of mutant deficient in mitochondrial phospholipase A1 by overexpression of genes involved in coenzyme Q synthesis in Saccharomyces cerevisiae (2018), Biosci. Biotechnol. Biochem., 82, 1633-1639 .
[Xin 2017] Xin, R.; Khan, F.I.; Zhao, Z.; Zhang, Z.; Yang, B.; Wang, Y. A comparative study on kinetics and substrate specificities of phospholipase A1 with Thermomyces lanuginosus lipase (2017), J. Colloid Interface Sci., 488, 149-154 .
[Kaur 2017] Kaur, G.; Soni, S.; Tewari, R. Optimization of phospholipase A1 (PLA1) production from a soil isolate Bacillus subtilis subsp. inaquosorum RG1 via solid state fermentation (2017), J. Pure Appl. Microbiol., 11, 829-836 .